Reaction class: C1y-C1y:N4y+*-*+N5y:C1y+O2x-C1y+O2x; N2a-N1a:*-*:C8y-C8y; N4y-N5x:C1y-*:C8x+C8y-C8x+C8y
KEGG reaction class RC03216 (atom-type changes at the reaction centre, the different atoms and the matched atoms)

[Substrate-product pairs]
  NAD+ / Cyclic ADP-ribose
  NADP+ / 2'-Phospho-cyclic ADP-ribose
  Nicotinic acid adenine dinucleotide phosphate / 2'-Phospho-cyclic ADP-ribose

[Reactions]
  NAD+ <=> Cyclic ADP-ribose + Nicotinamide + H+ (R10629)
  NADP+ <=> 2'-Phospho-cyclic ADP-ribose + Nicotinamide + H+ (R10631)
  2'-Phospho-cyclic ADP-ribose + Nicotinate + H+ <=> Nicotinic acid adenine dinucleotide phosphate (R10632)

[Orthologs]
  ADP-ribosyl cyclase 1 [EC:3.2.2.6 2.4.99.20] (K01242)
  ADP-ribosyl cyclase 2 [EC:3.2.2.6 2.4.99.20] (K18152)
